ESPN (Homo sapiens): relations recorded in Recon X
Pathway Commons derived these pairs by rule from the database's reactions. Any PMIDs belong to those reactions, and may not test the pair.

ESPN catalyses a step that follows the step catalysed by GRHPR [PMID 216417, 2537226, 2689175, 6252205, 9038835, 16753811].
ESPN catalyses a step that precedes the step catalysed by BPGM [PMID 216417, 254224, 2537226, 6252205, 16753811, 28245076 and 1 more]; MIA3 [PMID 216417, 2537226, 6252205, 16753811]; PGAM1 [PMID 216417, 254224, 2537226, 6252205, 16753811, 28245076 and 1 more]; PGK1 [PMID 216417, 2537226, 6252205, 16753811]; PGK2 [PMID 216417, 2537226, 6252205, 16753811]; PHGDH [PMID 216417, 2537226, 6252205, 10713460, 16753811].
ESPN controls consumption of D-glycerate [PMID 216417, 2537226, 6252205, 16753811].
ESPN controls production of 3-phosphonato-D-glycerate(3-) [PMID 216417, 2537226, 6252205, 16753811].